Organism: Bacillus velezensis (strain DSM 23117 / BGSC 10A6 / LMG 26770 / FZB42) (Bacillus amyloliquefaciens subsp. plantarum)

Sub-pathway: protein N(6)-(lipoyl)lysine from octanoyl-[acyl-carrier-protein]
Member: Lipoyl synthase, gene lipA (RBAM_029430), UniProt A7Z8E8, EC 2.8.1.8
  [[Fe-S] cluster scaffold protein carrying a second [4Fe-4S](2+) cluster] + N(6)-octanoyl-L-lysyl-[protein] + 2 oxidized [2Fe-2S]-[ferredoxin] + 2 S-adenosyl-L-methionine + 4 H(+) = [[Fe-S] cluster scaffold protein] + N(6)-[(R)-dihydrolipoyl]-L-lysyl-[protein] + 4 Fe(3+) + 2 hydrogen sulfide + 2 5'-deoxyadenosine + 2 L-methionine + 2 reduced [2Fe-2S]-[ferredoxin] [RHEA:16585]
  Cofactors: [4Fe-4S] cluster
  Location: Cytoplasm
  Evidence for the pathway: by sequence model
Member: Octanoyl-[GcvH]:protein N-octanoyltransferase, gene lipL (RBAM_034820), UniProt A7Z9Y5, EC 2.3.1.204
  N(6)-octanoyl-L-lysyl-[glycine-cleavage complex H protein] + L-lysyl-[lipoyl-carrier protein] = N(6)-octanoyl-L-lysyl-[lipoyl-carrier protein] + L-lysyl-[glycine-cleavage complex H protein] [RHEA:20213]
  Evidence for the pathway: by sequence model
Member: Octanoyltransferase LipM, gene lipM (RBAM_022850), UniProt A7Z6M0, EC 2.3.1.181
  octanoyl-[ACP] + L-lysyl-[protein] = N(6)-octanoyl-L-lysyl-[protein] + holo-[ACP] + H(+) [RHEA:17665]
  Evidence for the pathway: by sequence model

Pathway: protein lipoylation via endogenous pathway (protein modification) in Bacillus velezensis (strain DSM 23117 / BGSC 10A6 / LMG 26770 / FZB42) (Bacillus amyloliquefaciens subsp. plantarum).
